Organism: Photorhabdus laumondii subsp. laumondii (strain DSM 15139 / CIP 105565 / TT01) (Photorhabdus luminescens subsp. laumondii)

Member: Undecaprenyl phosphate-alpha-4-amino-4-deoxy-L-arabinose arabinosyl transferase, gene arnT (plu2656), UniProt Q7N3Q9, EC 2.4.2.43
  4-amino-4-deoxy-alpha-L-arabinopyranosyl di-trans,octa-cis-undecaprenyl phosphate + lipid IVA = lipid IIA + di-trans,octa-cis-undecaprenyl phosphate.
  Location: Cell inner membrane; Multi-pass membrane protein
  Function: Catalyzes the transfer of the L-Ara4N moiety of the glycolipid undecaprenyl phosphate-alpha-L-Ara4N to lipid A. The modified arabinose is attached to lipid A and is required for resistance to polymyxin and cationic antimicrobial peptides (By similarity).

Pathway: 4-amino-4-deoxy-beta-L-arabinose-lipid A biosynthesis (lipopolysaccharide metabolism) in Photorhabdus laumondii subsp. laumondii (strain DSM 15139 / CIP 105565 / TT01) (Photorhabdus luminescens subsp. laumondii).
